Organism: Bos taurus
Type: enzyme

## Associated metabolites
Acetaldehyde

Protein: OTU domain, ubiquitin aldehyde binding 1 (gene OTUB1, UniProt Q3T0Y1, BMDBP02243)